A compound

Properties:
* Formula: C20H34O6
* Exact mass: 370.2355
* Mol weight: 370.48

Reactions:
* Thromboxane A2 + H2O <=> this compound (R03878)
* this compound + Acceptor <=> 11-Dehydro-thromboxane B2 + Reduced acceptor (R05060)

Pathways:
* Arachidonic acid metabolism (map00590)
* Metabolic pathways (map01100)
* Serotonergic synapse (map04726)
* Bile secretion (map04976)

Classification:
* Compounds with biological roles > Lipids > Eicosanoids > Thromboxanes
* Lipids > FA  Fatty acyls > FA03 Eicosanoids > FA0303 Thromboxanes

This compound is Thromboxane B2.
KEGG compound C05963
Also called: TXB2

Cross-references:
* CAS: 54397-85-2
* PubChem: 8247
* ChEBI: 182522 28728
* LIPIDMAPS: LMFA03030002
* J-GLOBAL: J37.201C
